Reaction: H2O + GTP <-> Formate + 7,8-Dihydroneopterin 3'-triphosphate (SABIO-RK)

Helicobacter pylori: GTP cyclohydrolase I (EC 3.5.4.16), HP_0959 (O25613). Source: Biochemical Characterization of Hypothetical Proteins from Helicobacter pylori (PMID 23825549).
  - H2O + GTP => Formate + 7,8-Dihydroneopterin 3'-triphosphate; rate law Michaelis-Menten; pH 4, 30 °C; kcat 43.22 ± 0.4833 s^-1, concentration(unknown compound) 1.2e-08 M, Km(GTP) 4e-05 ± 5e-06 M, concentration(GTP) 0 to 0.0005 M, kcat/Km(GTP) 1.08e+06 M^-1 s^-1, Vmax 2.367e-05 ± 1e-06 M s^-1
Homo sapiens: GTP cyclohydrolase I (EC 3.5.4.16), GCH1 (P30793). Source: Human liver GTP cyclohydrolase I: purification and some properties (PMID 2500984).
  - GTP + H2O => Formate + 7,8-Dihydroneopterin 3'-triphosphate; tissue liver; pH 7.7, 37 °C; concentration(GTP) 0.001 M, Km(GTP) 0.000116 M, specific enz. activity 1.929e-09 mol s^-1 g^-1
Homo sapiens: GTP cyclohydrolase I (EC 3.5.4.16), GCH1 (P30793). Source: The application of 8-aminoguanosine triphosphate, a new inhibitor of GTP cyclohydrolase I, to the purification of the enzyme from human liver (PMID 3753653).
  - GTP + H2O => 7,8-Dihydroneopterin 3'-triphosphate + Formate; tissue liver; inhibited by 8-Aminoguanosine triphosphate; rate law Competitive inhibition; pH 7.8, 37 °C; Ki(8-Aminoguanosine triphosphate) 2.5e-07 M, concentration(GTP) 0 to 0.001 M
  - H2O + GTP => 7,8-Dihydroneopterin 3'-triphosphate + Formate; tissue liver; pH 7.8, 37 °C; concentration(GTP) 0 to 0.001 M, Km(GTP) 3.1e-05 M
  - H2O + GTP => 7,8-Dihydroneopterin 3'-triphosphate + Formate; tissue liver; pH 7.8, 37 °C; concentration(KCl) 0.3 M, concentration(GTP) 0 to 0.001 M, Km(GTP) 0.000153 M
Rattus norvegicus: GTP cyclohydrolase I (EC 3.5.4.16).
  - GTP + H2O => 7,8-Dihydroneopterin 3'-triphosphate + Formate; rate law Hill Cooperativity; pH 7.5, 37 °C; concentration(unknown compound) 0.0019 mg/ml, Vmax 7.5e-07 mol s^-1 g^-1, concentration(GTP) 1e-05 to 5e-05 M, Hill coefficient(GTP) 2.4, S_half(GTP) 3e-05 M
Solanum lycopersicum: GTP cyclohydrolase I (EC 3.5.4.16), GCH1 (Q8VYU3). Source: Folate synthesis in plants: the first step of the pterin branch is mediated by a unique bimodular GTP cyclohydrolase I (PMID 12221287).
  - GTP + H2O => 7,8-Dihydroneopterin 3'-triphosphate + Formate; rate law Substrate inhibition; recombinant; pH 8, 37 °C; Km(GTP) 4.6e-05 M, Ki(GTP) 0.000173 M, concentration(GTP) 0.001 M